Organism: Homo sapiens

Regulation collected from pathway and interaction resources:
1. [this gene product] ([this gene product]) acts on [this gene product] [CellChatDB; PMID 32694982, 35253643]
2. PCDHA10 (Protocadherin alpha-10) activates [this gene product] [SIGNOR; PMID 16697637]
3. PCDHA2 (Protocadherin alpha-2) activates [this gene product] [SIGNOR; PMID 16697637]
4. AR (Androgen receptor) regulates transcription of [this gene product] [HTRIdb; PMID 20610535]

Intercellular roles and location: adhesion, cell adhesion, cell surface, cell surface ligand, extracellular, intracellular, plasma membrane, plasma membrane transmembrane, receptor, transmembrane

Target: PCDHGB1
Identifier: Q9Y5G3
Protein name: Protocadherin gamma-B1